Relations of Homo sapiens FKBP9 in HumanCyc, through Pathway Commons
These relations were computed from reaction records, so a cited paper may support only one of the underlying steps.

FKBP9 controls consumption of peptidylproline (omega=180).
FKBP9 controls production of peptidylproline (omega=0).